RPS6KA6 (ribosomal protein S6 kinase A6)
Homo sapiens, PhosphoSitePlus kinase-substrate dataset

Notation: residue and position, then seven residues on each side, with modifiable residues in lower case

Substrates (2):
- RPS6KA6 (ribosomal protein S6 kinase A6): S232 DQEKKAysFCGtVEy in Pkinase (in vivo and in vitro)
- EP300 (EP300 lysine acetyltransferase): S89 SELLRSGsSPNLNMG (in vivo and in vitro)
